SBML model, repository biomodels-net/path2models: Vasopressin-regulated water reabsorption

Organism: Homo sapiens
Annotated as: KEGG hsa04962

Model of “Vasopressin-regulated water reabsorption” in “Homo sapiens (human)”
In the kidney, the antidiuretic hormone vasopressin (AVP) is a critical regulator of water homeostasis by controlling the water movement from lumen to the interstitium for water reabsorption and adjusting the urinary water excretion. In normal physiology, AVP is secreted into the circulation by the posterior pituitary gland, in response to an increase in serum osmolality or a decrease in effective circulating volume. When reaching the kidney, AVP binds to V2 receptors on the basolateral surface of the collecting duct epithelium, triggering a G-protein-linked signaling cascade, which leads to water channel aquaporin-2 (AQP2) vesicle insertion into the apical plasma membrane. This results in higher water permeability in the collecting duct and, driven by an osmotic gradient, pro-urinary water then passes the membrane through AQP2 and leaves the cell on the basolateral side via AQP3 and AQP4 water channels, which are constitutively expressed on the basolateral side of these cells. When isotonicity is restored, reduced blood AVP levels results in AQP2 internalization, leaving the apical membrane watertight again.
Original Entry
KGML comment: “Creation date: Jul 21, 2010 12:06:32 +0900 (GMT+09:00)”
KGML version was: 0.71

Compartments: Vasopressin-regulated water reabsorption (size 1)

Species
- Tight junction: symbol qual_Tight_junction; KEGG hsa04530; GO:0005923. Original Kegg Entry Tight junction - Homo sapiens (human)
- cAMP: symbol qual_cAMP; KEGG C00575; CHEBI:17489. Original Kegg Entry cAMP All given names: 3',5'-Cyclic AMP Cyclic adenylic acid Cyclic AMP Adenosine 3',5'-phosphate Adenosine 3',5'-cyclic phosphate cAMP Formula: C10H12N5O6P
- AVP: symbol qual_AVP; KEGG hsa:551; GeneID 551; OMIM:192340; Ensembl ENSG00000101200; UniProt P01185 AVP; hgnc HGNC:894. Original Kegg Entry Description for “AVP, ADH, ARVP, AVP-NPII, AVRP, VP”: arginine vasopressin
- AVPR2: symbol qual_AVPR2; KEGG hsa:554; GeneID 554; OMIM:300538; Ensembl ENSG00000126895; UniProt P30518 AVPR2; UniProt C5HF20 AVPR2; hgnc HGNC:897. Original Kegg Entry Description for “AVPR2, ADHR, DI1, DIR, DIR3, MGC126533, MGC138386, NDI, V2R”: arginine vasopressin receptor 2
- GNAS: symbol qual_GNAS; KEGG hsa:2778; GeneID 2778; OMIM:139320; Ensembl ENSG00000087460; UniProt P63092 GNAS; UniProt P84996 GNAS; UniProt O95467 GNAS; UniProt Q5JWF2 GNAS. Original Kegg Entry Description for “GNAS, AHO, C20orf45, GNAS1, GPSA, GSA, GSP, MGC33735, NESP, PHP1A, PHP1B, PHP1C, POH”: GNAS complex locus
- ADCY: symbol qual_ADCY; KEGG hsa:109; KEGG hsa:112; KEGG hsa:115; GeneID 109; GeneID 112; GeneID 115; OMIM:600291; OMIM:600294. Original Kegg Entry Description for “ADCY3, AC3, KIAA0511”: adenylate cyclase 3 (EC:4.6.1.1) Description for “ADCY6, AC6, DKFZp779F075, KIAA0422”: adenylate cyclase 6 (EC:4.6.1.1) Description for “ADCY9, AC9, FLJ12046”: adenylate cyclase 9 (EC:4.6.1.1)
- PRK: symbol qual_PRK; KEGG hsa:5566; KEGG hsa:5567; KEGG hsa:5568; KEGG hsa:5613; GeneID 5566; GeneID 5567; GeneID 5568; GeneID 5613. Original Kegg Entry Description for “PRKACA, MGC102831, MGC48865, PKACA”: protein kinase, cAMP-dependent, catalytic, alpha (EC:2.7.11.11) Description for “PRKACB, DKFZp781I2452, MGC41879, MGC9320, PKACB”: protein kinase, cAMP-dependent, catalytic, beta (EC:2.7.11.11) Description for “PRKACG, KAPG, PKACg”: protein kinase, cAMP-dependent, catalytic, gamma (EC:2.7.11.11) Description for “PRKX, PKX1”: protein kinase, X-linked (EC:2.7.11.1)
- CREB: symbol qual_CREB; KEGG hsa:10488; KEGG hsa:1385; KEGG hsa:148327; KEGG hsa:64764; KEGG hsa:84699; KEGG hsa:90993; KEGG hsa:9586; GeneID 10488. Original Kegg Entry Description for “CREB3, LUMAN, LZIP, MGC15333, MGC19782”: cAMP responsive element binding protein 3 Description for “CREB1, CREB, MGC9284”: cAMP responsive element binding protein 1 Description for “CREB3L4, AIBZIP, ATCE1, CREB3, CREB4, JAL, hJAL”: cAMP responsive element binding protein 3-like 4 Description for “CREB3L2, BBF2H7, MGC131709, MGC71006”: cAMP responsive element binding protein 3-like 2 Description for “CREB3L3, CREB-H, CREBH, MGC126553, MGC126557”: cAMP responsive element binding protein 3-like 3 Description for “CREB3L1, OASIS”: cAMP responsive element bindin
- AQP2: symbol qual_AQP2; KEGG hsa:359; GeneID 359; OMIM:107777; Ensembl ENSG00000167580; UniProt P41181 AQP2; hgnc HGNC:634. Original Kegg Entry Description for “AQP2, AQP-CD, MGC34501, WCH-CD”: aquaporin 2 (collecting duct)
- H2O: symbol qual_H2O; KEGG C00001; CHEBI:15377. Original Kegg Entry Water All given names: H2O Water Formula: H2O
- Endocytosis: symbol qual_Endocytosis; KEGG hsa04144; GO:0006897. Original Kegg Entry Endocytosis - Homo sapiens (human)
- AQP4: symbol qual_AQP4; KEGG hsa:361; GeneID 361; OMIM:600308; Ensembl ENSG00000171885; UniProt P55087 AQP4; UniProt F1DSG4; hgnc HGNC:637. Original Kegg Entry Description for “AQP4, HMIWC2, MGC22454, MIWC”: aquaporin 4
- AQP3: symbol qual_AQP3; KEGG hsa:360; GeneID 360; OMIM:600170; Ensembl ENSG00000165272; UniProt Q92482 AQP3; hgnc HGNC:636. Original Kegg Entry Description for “AQP3, AQP-3, GIL”: aquaporin 3 (Gill blood group)
- ARHGDI: symbol qual_ARHGDI; KEGG hsa:396; KEGG hsa:397; GeneID 396; GeneID 397; OMIM:601925; OMIM:602843; Ensembl ENSG00000141522; Ensembl ENSG00000111348. Original Kegg Entry Description for “ARHGDIA, GDIA1, MGC117248, RHOGDI, RHOGDI-1”: Rho GDP dissociation inhibitor (GDI) alpha Description for “ARHGDIB, D4, GDIA2, GDID4, LYGDI, Ly-GDI, RAP1GN1, RhoGDI2”: Rho GDP dissociation inhibitor (GDI) beta
- RAB11: symbol qual_RAB11; KEGG hsa:8766; KEGG hsa:9230; GeneID 8766; GeneID 9230; OMIM:605570; OMIM:604198; Ensembl ENSG00000103769; Ensembl ENSG00000185236. Original Kegg Entry Description for “RAB11A, MGC1490, YL8”: RAB11A, member RAS oncogene family Description for “RAB11B, H-YPT3, MGC133246”: RAB11B, member RAS oncogene family
- RAB5: symbol qual_RAB5; KEGG hsa:5868; KEGG hsa:5869; KEGG hsa:5878; GeneID 5868; GeneID 5869; GeneID 5878; OMIM:179512; OMIM:179514. Original Kegg Entry Description for “RAB5A, RAB5”: RAB5A, member RAS oncogene family Description for “RAB5B”: RAB5B, member RAS oncogene family Description for “RAB5C, L1880, MGC117217, MGC138857, RAB5CL, RAB5L, RABL”: RAB5C, member RAS oncogene family
- STX4: symbol qual_STX4; KEGG hsa:6810; GeneID 6810; OMIM:186591; Ensembl ENSG00000103496; UniProt Q12846 STX4; hgnc HGNC:11439. Original Kegg Entry Description for “STX4, STX4A, p35-2”: syntaxin 4
- VAMP2: symbol qual_VAMP2; KEGG hsa:6844; GeneID 6844; OMIM:185881; Ensembl ENSG00000220205; UniProt P63027 VAMP2; hgnc HGNC:12643. Original Kegg Entry Description for “VAMP2, FLJ11460, SYB2, VAMP-2”: vesicle-associated membrane protein 2 (synaptobrevin 2)
- NSF: symbol qual_NSF; KEGG hsa:4905; GeneID 4905; OMIM:601633; Ensembl ENSG00000073969; UniProt P46459 NSF; hgnc HGNC:8016; EC 3.6.4.6. Original Kegg Entry Description for “NSF, SKD2”: N-ethylmaleimide-sensitive factor (EC:3.6.4.6)
- DCTN: symbol qual_DCTN; KEGG hsa:10540; KEGG hsa:10671; KEGG hsa:1639; KEGG hsa:51164; KEGG hsa:84516; GeneID 10540; GeneID 10671; GeneID 1639. Original Kegg Entry Description for “DCTN2, DCTN50, DYNAMITIN, RBP50”: dynactin 2 (p50) Description for “DCTN6, WS-3, WS3, p27”: dynactin 6 Description for “DCTN1, DAP-150, DP-150, P135”: dynactin 1 Description for “DCTN4”: dynactin 4 (p62) Description for “DCTN5, MGC3248”: dynactin 5 (p25)
- DYN: symbol qual_DYN; KEGG hsa:140735; KEGG hsa:1778; KEGG hsa:1780; KEGG hsa:1781; KEGG hsa:1783; KEGG hsa:51143; KEGG hsa:51626; KEGG hsa:79659. Original Kegg Entry Description for “DYNLL2, DNCL1B, Dlc2, MGC17810, RSPH22”: dynein, light chain, LC8-type 2 Description for “DYNC1H1, CMT20, DHC1, DHC1a, DKFZp686P2245, DNCH1, DNCL, DNECL, DYHC, Dnchc1, HL-3, KIAA0325, p22”: dynein, cytoplasmic 1, heavy chain 1 Description for “DYNC1I1, DNCI1, DNCIC1”: dynein, cytoplasmic 1, intermediate chain 1 Description for “DYNC1I2, DNCI2, FLJ21089, FLJ90842, IC2, MGC104199, MGC111094, MGC9324”: dynein, cytoplasmic 1, intermediate chain 2 Description for “DYNC1LI2, DNCLI2, LIC2”: dynein, cytoplasmic 1, light intermediate chain 2 Description for “DYNC1LI

Logical rules
- AVPR2: 
   inputs: AVP (activates)
- GNAS: 
   inputs: AVPR2 (activates)
- ADCY: 
   inputs: GNAS (activates)
- cAMP: 
   inputs: ADCY (activates)
- PRK: 
   inputs: cAMP (activates)
- ARHGDI: 
   inputs: PRK (activates)
- CREB: 
   inputs: PRK (activates)
- AQP2: 
   inputs: CREB (activates)
- AQP2: 
   inputs: PRK (activates)
- STX4: 
   inputs: VAMP2 (regulates)